Hawthorn
KEGG drug D12034

## Properties
  Source: Crataegus monogyna
  Component: OPC, Hyperin, Vitexin, (+)-Catechin

## Efficacy
  Blood pressure regulation, Cardiotonic, Diuretic

## Classification
  Risk category of Japanese OTC drugs > Third-class OTC drugs > Crude drugs > Crataegus oxyacantha
  Crude drugs > Dicot plants: rosids > Rosaceae (rose family)

## Comment
  Rosaceae Hawthorn leaves, flower, fruit

## Cross-references
  PubChem: 497620447
